Text mining of the figure suggests these Homo sapiens genes: FLCN, WDR59, WDR24, MIOS, SEC13, NPRL3, NPRL2, SZT2, RHEB, SLC38A9

Caption: Amino acids and growth factors-mediated activation of the mTORC1 signaling. Amino acids bind to their specific sensors and transduce the signal through GATOR2, GATOR1, KICSTOR, and Ragulator complexes, leading to activation of Rag small GTPases and lysosomal recruitment of mTORC1. Growth factors activate other lysosomal localized small GTPases Rheb through Akt/TSC signaling axis. The small GTPases Rags and Rheb form two arms to fully activate mTORC1 pathway in response to amino acids and growth factors.
Paper: The Roles of Post-Translational Modifications on mTOR Signaling. Shasha Yin, et al. Int J Mol Sci. 2021 Feb;22(4):1784. PMC7916890, Figure 2
Pathway figure: Amino acids and growth factors-mediated activation of the mTORC1 signaling
